PM2.5-related AOP frameworks on liver diseases
Adverse outcome pathway 454, AOP-Wiki

Events in order:
1. Key event: Endoplasmic reticulum stress [cellular level]
2. Key event: Increase, Insulin resistance [organ level]
3. Key event: Non-alcoholic fatty liver disease [individual level]
4. Key event: Inhibition, Fatty acid oxidation [cellular level]